Target: CASP8AP2
Organism: Homo sapiens
Identifier: Q9UKL3
Protein name: CASP8-associated protein 2

Regulation collected from pathway and interaction resources:
CASP8 (Caspase-8) activates CASP8AP2 [HINT, HPRD, IntAct, Lit-BM-17, SIGNOR, SPIKE; PMID 10235259, 17245429, 11340079]
ATM (Serine-protein kinase ATM) acts on CASP8AP2 [SPIKE; PMID 17525332]
FAS (Tumor necrosis factor receptor superfamily member 6) activates CASP8AP2 [HPRD, SPIKE; PMID 10235259]
AR (Androgen receptor) regulates transcription of CASP8AP2 [HTRIdb; PMID 20610535]
MYC (Myc proto-oncogene protein) induces transcription of CASP8AP2 [DoRothEA-A, HTRI, HTRIdb, RegNetwork, TRED, DoRothEA confidence A; PMID 12747840]
hsa-miR-210-3p targets the mRNA of CASP8AP2 [miRTarBase, ncRDeathDB; PMID 19721136, 31974607, 33088424, 33791918, 22482882]
hsa-miR-210-5p targets the mRNA of CASP8AP2 [ncRDeathDB; PMID 19721136, 22482882]
Binding partners, no direction known: CASP8AP2 [HINT, HPRD; PMID 10235259, 12477726, 29020104]; FADD [Cui2007, HPRD, SPIKE, Wang; PMID 10235259]; GLUL [SPIKE; PMID 20936779]; SP100 [HPRD, IntAct, Lit-BM-17, SPIKE; PMID 17245429]; SREBF2 [SPIKE; PMID 20936779]; TRAF2 [CancerCellMap, HPRD, SPIKE; PMID 11340079, 16713569]; UBE2I [HINT, Lit-BM-17, SPIKE; PMID 15561718, 19549727, 20936779]

Intercellular roles and location: intracellular